# C3 convertase complex
Type: complex
Organism: Homo sapiens
Identifier: SIGNOR-C310
Members: C2, C4A, C4B

Targets:
C3 convertase complex (complex) is a component of C5 convertase complex (complex). PMID 31331124
C3 convertase complex (complex) up-regulates the activity of C3 by cleavage at Arg748, Arg671. PMID 31331124